A KEGG ortholog group

[Pathways]
MAPK signaling pathway - yeast (map04011)
Cell cycle - yeast (map04111)
Meiosis - yeast (map04113)

[Functional classification]
KEGG Orthology (KO) > Brite Hierarchies > Protein families: genetic information processing > Transcription factors
Transcription factors > Eukaryotic type > Basic leucine zipper (bZIP) > ZIP only

The ortholog described above: regulatory protein SWI6
KEGG ortholog K06648
Symbol: SWI6

[Genes in model organisms]
Saccharomyces cerevisiae (budding yeast): SWI6
Schizosaccharomyces pombe (fission yeast): cdc10

[References]
Fong CS et al. Oxidant-induced cell-cycle delay in Saccharomyces cerevisiae: the involvement of the SWI6 transcription factor. FEMS Yeast Res 8:386-99 (2008) PMID:18205808
